RHEA:20916: cysteine lyase

Enzyme classification: EC 4.4.1.10, cysteine lyase
Equation: sulfite + L-cysteine = L-cysteate + hydrogen sulfide
Left side:
- sulfite: CHEBI:17359; formula O3S, charge -2; SMILES O=S([O-])[O-]
- L-cysteine [L-cysteine zwitterion]: CHEBI:35235; formula C3H7NO2S, charge 0; SMILES [NH3+][C@@H](CS)C(=O)[O-]
Right side:
- L-cysteate [L-cysteate(1−)]: CHEBI:58090; formula C3H6NO5S, charge -1; SMILES [NH3+][C@@H](CS(=O)(=O)[O-])C(=O)[O-]
- hydrogen sulfide [hydrosulfide]: CHEBI:29919; formula HS, charge -1; SMILES [SH-]
Reaction SMILES (left to right): O=S([O-])[O-].[NH3+][C@@H](CS)C(=O)[O-]>>[NH3+][C@@H](CS(=O)(=O)[O-])C(=O)[O-].[H][S-]
Status: approved, chemically balanced.
Gene Ontology function: GO:0047803 cysteine lyase activity
Cross-references: MetaCyc CYSTEINE-LYASE-RXN; KEGG R00901

Literature: PMID:5813025
